4-hydroxyisoleucine
Danio rerio, Comparative Toxicogenomics Database, MeSH C104672

Effects on cell and tissue processes:
- [[Polypropylenes results in increased abundance of Microplastics] which affects metabolic process] which results in decreased abundance of 4-hydroxyisoleucine, in Intestines (PMID 39288879)
